Influence of Arginine Methylation in Immunity and Inflammation
The Influence of Arginine Methylation in Immunity and Inflammation. Nivine Srour, et al. J Inflamm Res. 2022;15:2939-2958. PMC9114649, F2

The molecular and cellular function of PRMT1 during inflammation. (A) Protein arginine methyltransferase 1 (PRMT1) negatively regulates the nuclear factor kappa B (NF-κB) pathway. Asymmetric dimethylation (Rme2a) of the NF-κB subunit, RelA/p65, at R30, reduces its ability to bind to kappa B (κB) sites with the consensus sequence 5’-GGGRNYYYCC-3’, where R is an unspecified purine, Y is an unspecified pyrimidine, and N is any nucleotide. This prevents activation of promoters of NF-κB target genes. Asymmetric dimethylation of NF-κB is postulated to function as a late response in NF-κB activation. (B) PRMT1 suppresses class II trans-activator (CIITA)-mediated major histocompatibility complex II (MHC-II) transactivation. Pattern recognition receptor (PRR) stimulation by interferon-gamma (IFN-γ) results in asymmetric dimethylation of CIITA. This targets CIITA for degradation and prevents its translocation to the nucleus where it can stimulate the expression of MHC-II genes. (C) Asymmetric dimethylation of nuclear factor of activated T cells (NFAT)-interacting protein 45 kDa (NIP45) by PRMT1 positively regulates expression of NFAT target genes in T helper (Th) cells. T cell receptor (TCR) and antigen presenting cell (APC) ligation activates calcineurin (CaN). CaN dephosphorylates NFAT, allowing it to translocate to the nucleus. The interaction between NFAT and asymmetrically dimethylated NIP45 enhances the transcription of target genes.

Candidate Homo sapiens genes, from OCR of the figure and alias matching: PRMT1, CIITA, NFKBIA, HLA-DRA, TH, APC
